# labda-7,13(16),14-triene synthase
KEGG ortholog K22929
EC: 4.2.3.192

## Functional classification
* KEGG Orthology (KO) > Not Included in Pathway or Brite > Unclassified: metabolism > Enzymes with EC numbers
* Enzymes > 4. Lyases > 4.2  Carbon-oxygen lyases > 4.2.3  Acting on phosphates > 4.2.3.192  labda-7,13(16),14-triene synthase

## References
* Yamada Y et al. Chemical diversity of labdane-type bicyclic diterpene biosynthesis in Actinomycetales microorganisms. J Antibiot (Tokyo) 69:515-23 (2016) doi:10.1038/ja.2015.147
